# ANGPTL8
Organism: Homo sapiens
Identifier: Q6UXH0
Protein name: Angiopoietin-like protein 8

Regulation collected from pathway and interaction resources:
Binding partners, no direction known: RCHY1 [InnateDB, Lit-BM-17; PMID 21988832]

Intercellular roles and location: ecm, extracellular, intracellular, ligand, secreted